enabled by trrap Drer
GO-CAM causal activity model. Organism: Danio rerio.

Activities:
1. activity of trrap [PMID 31231791]
   part of: neuromast hair cell development [PMID 31231791]
2. activity of trrap [PMID 31231791]
   part of: startle response [PMID 31231791]

Gene products: trrap